# centriole
Organism: Homo sapiens
Source: Ramilowski location, location

Members (51):
- CCDC92, CCNF, CCP110, CCSAP, CEP104, CEP128, CEP135, CEP162, CEP164, CEP170, CEP19, CEP192, CEP250, CEP55, CEP76, CEP83, CEP89, CETN2, CNTLN, CNTROB, CPAP, CROCC, FBF1, FTCD, HERC2, IFT20, IFT88, KIF24, LRRCC1, MPHOSPH9, NEURL4, ODF2, OFD1, PARP3, PLA2G3, PLK2, PLK4, POC1A, POC1B, POC5, ROCK1, SASS6, SCLT1, SDCCAG8, SFI1, SPICE1, STARD9, TSKS, TSSK2, TTBK2
- TUBD1